Organism: Homo sapiens

Regulation collected from pathway and interaction resources:
1. AR (Androgen receptor) regulates transcription of [this gene product] [HTRIdb; PMID 20610535]
2. E2F4 (Transcription factor E2F4) regulates transcription of [this gene product] [HTRIdb; PMID 17531812]

Intercellular roles and location: intracellular

Target: DNAJB5
Identifier: O75953
Protein name: DnaJ homolog subfamily B member 5